3-(2,4-dioxopentyl)-2,3,6,8,9-pentahydroxy-1-oxo-1,2,3,4-tetrahydroanthracene-2-carboxyl-[ACP] (cpd43051) in ModelSEED biochemistry

Formed in:
- NADPH + O2 + H+ + 3-(2,4-dioxopentyl)-3,6,8,9-tetrahydroxy-1-oxo-1,2,3,4-tetrahydroanthracene-2-carboxyl-[ACP] <=> H2O + NADP + 3-(2,4-dioxopentyl)-2,3,6,8,9-pentahydroxy-1-oxo-1,2,3,4-tetrahydroanthracene-2-carboxyl-[ACP] (rxn55601)
Consumed in:
- 3-(2,4-dioxopentyl)-2,3,6,8,9-pentahydroxy-1-oxo-1,2,3,4-tetrahydroanthracene-2-carboxyl-[ACP] <=> H+ + ACP + 2-acetyl-3,4a,8,10,11,12a-hexahydroxy-1,4,4a,5,12,12a-hexahydrotetracene-1,12-dione (rxn55602)